vhl (ZFIN:ZDB-GENE-070112-1042)
Organism: Danio rerio
Type: Gene Ontology causal activity model

Annotated activities:
- vhl acts causally upstream of or within regulation of vascular endothelial growth factor receptor signaling pathway [mutant phenotype: PMID 20335444]
- vhl acts causally upstream of or within pronephros development [mutant phenotype: PMID 26194803]
- vhl acts causally upstream of or within regulation of respiratory gaseous exchange [mutant phenotype: PMID 26179906]
- vhl acts causally upstream of or within hemopoiesis [mutant phenotype: PMID 19304954]
- vhl acts causally upstream of or within hematopoietic stem cell differentiation [genetic interaction: PMID 27751871]
- vhl acts causally upstream of or within regulation of angiogenesis [mutant phenotype: PMID 20335444]
- vhl acts causally upstream of or within pronephric duct development [mutant phenotype: PMID 27491085]
- vhl acts causally upstream of or within angiogenesis [genetic interaction: PMID 28071661]
- vhl acts causally upstream of or within erythrocyte differentiation [mutant phenotype: PMID 19304954]